Selected transcripts of developmental signaling pathway genes implicated in dorsoventral and/or anteroposterior patterning containing two or more RNA editing sites detected at their 3′-UTR region
Adar-mediated A-to-I editing is required for embryonic patterning and innate immune response regulation in zebrafish. Katarzyna Niescierowicz, et al. Nat Commun. 2022;13:5520. PMC9489775, F5

Gene names in red denotes those that are commonly edited at all three stages. Source data: Supplementary Data .

Possible Homo sapiens genes, matched automatically to the figure's text: JAK1, ABL2, ABI2, FERMT2, CDK10, LIG1, HIP1, OCRL, RNF170, DVL2, FZD5, RNF146, EXTL3, DUSP4, SDC2, LLGL1, EXT3, PAF1, ILK, PKD2, KCTD10, ACVR2B
